Type: small molecule
Organism: Homo sapiens

Curated causal relations that act on it:
1. CYP24A1 (1,25-dihydroxyvitamin D(3) 24-hydroxylase, mitochondrial) up-regulates the quantity of [this small molecule] by chemical modification.
  Evidence (PMID 30080183): Homozygous mutations in the vitamin D 24-hydroxylase CYP24A1, the major enzyme responsible for inactivation of 25-hydroxyvitamin D and 1,25-dihydroxyvitamin D, lead to idiopathic infantile hypercalcemia (IIH).
2. calcitriol (small molecule) up-regulates the quantity of [this small molecule] as its precursor.
  Evidence (PMID 30080183): Homozygous mutations in the vitamin D 24-hydroxylase CYP24A1, the major enzyme responsible for inactivation of 25-hydroxyvitamin D and 1,25-dihydroxyvitamin D, lead to idiopathic infantile hypercalcemia (IIH).

Regulated entity: calcitetrol
Identifier: CHEBI:47799